Reaction: L-Rhamnose <-> L-Rhamnulose (SABIO-RK)
Pathways: Fructose and mannose metabolism; Metabolic pathways; Microbial metabolism in diverse environments
KEGG Reaction: R02437
MetaNetX Reaction: MNXR146306
Rhea Reaction: 23161

Escherichia coli: L-rhamnose isomerase (EC 5.3.1.14). Source: L-lyxose metabolism employs the L-rhamnose pathway in mutant cells of Escherichia coli adapted to grow on L-lyxose (PMID 1650346).
  L-Rhamnose => L-Rhamnulose; rate law Michaelis-Menten; pH 7.3, 37 °C; Km(L-Rhamnose) 0.002 M, Vmax 0.0001033 katal g^-1, concentration(L-Rhamnose) 0 to 0.01 M